BSU1, serine/threonine-protein phosphatase BSU1 (Arabidopsis thaliana)

Lipid-related gene in the LIPID MAPS Proteome Database (LMP011276). Gene ID 838804. UniProt Q9LR78.

Synonyms: BRI1 SUPPRESSOR 1; BSU1; F21B7.7
Alternate names: serine/threonine-protein phosphatase BSU1
EC Number: 3.1.3.16
Summary: encodes a serine threonine protein phosphatase with an N-terminal Kelch-repeat domain, which is nuclear localized and expressed preferentially in elongating cells. Genetic evidence suggest that this gene plays a redundant role (along with other members of the same gene family) in modulating growth in response to brassinosteroid.
Catalytic Activity: [a protein]-serine/threonine phosphate + H(2)O = [a protein]-serine/threonine + phosphate. {ECO:0000269 PubMed:14977918}.
Cofactor: Name=Mn(2+); Xref=ChEBI:CHEBI:29035; Evidence={ECO:0000250}; Note=Binds 2 manganese ions per subunit. {ECO:0000250};
Enzyme Regulation: Activated by phosphorylation at Ser-764 by CDG1. {ECO:0000269 PubMed:21855796}.
Function: Phosphatase that acts as a positive regulator of brassinosteroid (BR) signaling (PubMed:14977918, PubMed:21855796). Dephosphorylates BES1, a transcription factor that regulates the expression of BR-response genes, thereby playing an important role in the regulation of response to BRs (PubMed:14977918). Inactivates the negative regulator of BR signaling ASK7/BIN2 by dephosphorylation at 'Tyr-200' (PubMed:21855796). {ECO:0000269 PubMed:14977918, ECO:0000269 PubMed:21855796}.
Ptm: Phosphorylated at Ser-395 and Ser-444. Phosphorylated at Ser- 764 by CDG1 and CDL1. {ECO:0000269 PubMed:21855796}.
Similarity: Belongs to the PPP phosphatase family. BSU subfamily. {ECO:0000305}.
Similarity: Contains 5 Kelch repeats. {ECO:0000305}.
Subcellular Location: Nucleus {ECO:0000269 PubMed:14977918}.
Subunit: Interacts with CDG1, CDL1 and ASK7/BIN2. {ECO:0000269 PubMed:21855796}.
Tissue Specificity: Mainly expressed in young, elongating tissues. In young seedlings, it is expressed at the base of the hypocotyl, at the tip and most peripheral cell layers of cotyledons, and in the vascular cylinder of roots, particularly in the elongation zone and at the point of emergence of lateral roots. In mature plants, it is still present in the root vasculature, but almost completely absent in fully expanded stems and leaves. In flowers, it is mainly expressed in sepal veins, anther filaments, and in the style, suggesting that BSU1 is expressed in actively growing regions and apparently enriched in vascular tissues. {ECO:0000269 PubMed:14977918}.
KEGG pathways: Plant hormone signal transduction
GO function: iron ion binding (IEA); manganese ion binding (IEA); protein serine/threonine phosphatase activity (IDA)
GO process: brassinosteroid mediated signaling pathway (IGI); dephosphorylation (IDA); regulation of protein localization (IDA)
GO component: nucleus (IDA)
Domains: Calcineurin-like phosphoesterase domain, apaH type; Galactose oxidase, beta-propeller; Kelch-type beta propeller; Metallo-dependent phosphatase-like; Serine/threonine protein phosphatase, BSU1; Serine/threonine-specific protein phosphatase/bis(5-nucleosyl)-tetraphosphatase